Receptor: Atp1a3
Organism: Rattus norvegicus
Protein name: Sodium/potassium-transporting ATPase subunit alpha-3

Ligands in cell-cell communication lists:
Agrn (Agrin): listed by ConnectomeDB2025; PMID 16630822